PHO91 (SGD:S000005296)
Organism: Saccharomyces cerevisiae S288C
Type: Gene Ontology causal activity model

Annotated activities:
- PHO91 has glycerol-3-phosphate transmembrane transporter activity [mutant phenotype: PMID 20133652]
- PHO91 acts in polyphosphate metabolic process [mutant phenotype: PMID 17804816]
- PHO91 acts in glycerol-3-phosphate transmembrane transport [genetic interaction: PMID 20133652]
- PHO91 acts in phosphate ion transport [genetic interaction: PMID 11779791]
- PHO91 acts in regulation of phosphate transmembrane transport [genetic interaction: PMID 12821119]
- PHO91 has phosphate transmembrane transporter activity [genetic interaction: PMID 11779791]
Other statements:
- PHO91 (located in fungal-type vacuole membrane) [direct assay: PMID 17804816]
- PHO91 (located in vacuole-mitochondrion membrane contact site) [direct assay: PMID 25026036]